Organism: Homo sapiens

Regulation collected from pathway and interaction resources:
- ABL1 (Tyrosine-protein kinase ABL1) activates [this gene product] [HINT, HPRD, PhosphoSite, REACH, RLIMS-P, Reactome, SIGNOR, SPIKE, Sparser, Wang, iPTMnet, phosphoELM; PMID 35271311, 37219487, 17101133, 15657136, 16899465, 20533885, 21419341, 22448228, 23354023, 33869225, 34022881, 20841568]
- BAIAP2 (BAR/IMD domain-containing adapter protein 2) activates [this gene product] [ACSN, DOMINO, HINT, HPRD, KEGG, Lit-BM-17, SIGNOR, SPIKE, Wang; PMID 12054568, 16702231, 9843499, 11130076, 26496610, 33961781, 35271311, 26186194, 16713569]
- NCKAP1 (Nck-associated protein 1) activates [this gene product] [HINT, HPRD, IntAct, SPIKE, Wang; PMID 15048123, 21107423, 33961781, 35271311]
- CYFIP2 (Cytoplasmic FMR1-interacting protein 2) activates [this gene product] [HINT, HPRD, SPIKE, Wang; PMID 15048123, 35271311]
- FYN (Tyrosine-protein kinase Fyn) acts on [this gene product] [HPRD, PhosphoPoint, SPIKE; PMID 10532312, 16713569]
- MAPK3 (Mitogen-activated protein kinase 3) acts on [this gene product] [PhosphoSite, iPTMnet; PMID 24415754, 25342748]
- BTK (Tyrosine-protein kinase BTK) acts on [this gene product] [HPRD, PhosphoPoint; PMID 10427990]
- CSNK2A1 (Casein kinase II subunit alpha) inhibits [this gene product] [HPRD, PhosphoSite, SIGNOR, iPTMnet; PMID 19012317]
- DTNBP1 (Dysbindin) activates [this gene product] [SIGNOR; PMID 20531346]
- Signalling regulators without a cited paper, each acts on [this gene product]: A0A173G4P4 [iPTMnet]; MAPK1 [HPRD, PhosphoSite, iPTMnet]
- Signalling regulators without a cited paper, each activates [this gene product]: HGF, RAC1, RAC2, RAC3 [Wang]; MTG1 [Cui2007, Wang]
- AR (Androgen receptor) regulates transcription of [this gene product] [HTRIdb; PMID 20610535]
- FOXF2 (Forkhead box protein F2) induces transcription of [this gene product] [TRRUST, DoRothEA confidence D; PMID 19562724]
- FOXP3 (Forkhead box protein P3) regulates transcription of [this gene product] [HTRIdb; PMID 20554955]
- hsa-miR-146;hsa-miR-146a targets the mRNA of [this gene product] [miRTarBase; PMID 23435376, 28387985]
- Phosphorylation at Tyr150 by ABL1 [KEA, PhosphoSite, REACH, RLIMS-P, Reactome, SIGNOR, Sparser, phosphoELM; PMID 15657136, 16899465, 20533885, 21419341, 22448228, 23354023, 33869225, 34022881]
- Phosphorylation at Ser296 by MAPK1 [PhosphoSite]
- Phosphorylation at Ser308 by MAPK1 [HPRD, PhosphoSite]
- Phosphorylation at Ser343 by MAPK3 [PhosphoSite]
- Phosphorylation at Thr346 by MAPK3 [PhosphoSite]
- Phosphorylation at Ser351 by MAPK3 [PhosphoSite]
- Phosphorylation at Ser482 by CSNK2A1 [HPRD, PhosphoSite, SIGNOR; PMID 19012317]
- Phosphorylation at Ser484 by CSNK2A1 [HPRD, PhosphoSite, SIGNOR; PMID 19012317]
- Phosphorylation at Ser488 by CSNK2A1 [HPRD, PhosphoSite, SIGNOR; PMID 19012317]
- Phosphorylation at Ser489 by CSNK2A1 [HPRD, PhosphoSite]
- Phosphorylation at Ser497 by CSNK2A1 [PhosphoSite, SIGNOR; PMID 19012317]
- Binding partners, no direction known: ABI1 [DOMINO, HINT, HPRD, IntAct, NetPath, SPIKE, Wang; PMID 15048123, 16155590, 17101133, 26496610, 35271311, 16055720, 15541654]; ABI2 [Cui2007, HINT, HPRD, Wang; PMID 17101133, 33961781, 35271311]; ABI3 [HPRD, SPIKE; PMID 17101133]; BRK1 [HINT, Wang; PMID 33961781, 35271311]; CTNNBL1 [Cui2007, Wang]; GAS7 [DOMINO, SPIKE; PMID 16055720]; PSMA7 [Cui2007, Wang]; [this gene product] [HPRD, NetPath; PMID 10202051, 11130076, 12054568, 15541654]

Intercellular roles and location: intracellular, plasma membrane
NetPath pathways: T Cell Receptor (TCR)

Target: WASF2
Identifier: Q9Y6W5
Protein name: Actin-binding protein WASF2